Examples of redox regulation of specific transcription factors
Redox Homeostasis in Pancreatic β-Cells: From Development to Failure. Štěpánka Benáková, et al. Antioxidants (Basel). 2021 Apr;10(4):526. PMC8065646, Figure 3

Examples of redox regulation of specific transcription factors. Pdx1 gene is negatively regulated by redox-sensitive transcription factors FOXO and CBP. Localization and transcription activity of FOXO is negatively regulated by PI3K-PKB/AKT signaling and positively regulated by the JNK signaling pathway. Activated by oxidative stress/cytokine stimuli, JNK enables FOXO nuclear localization. Concurrently redox-sensitive PKB is inhibited by H2O2-induced intramolecular disulfide bond formation. Redox sensitive NRF2/KEAP1 system regulates expression of key antioxidant enzymes upon ARE region. Under oxidizing conditions, the cytoplasmic complex dissociates, NRF2 enters the nucleus and functions as a transcription factor. Redox-sensitive cysteines in PAX transcription factors directly regulate their DNA-binding ability. ARE—antioxidant response elements, CBP—p300/cAMP-responsive element-binding protein (CREB)-binding protein, FOXO—forkhead box O protein, IGF—insulin-like growth factor, JNK—c-Jun N-terminal kinase, KEAP1—Kelch-like ECH-associated protein 1, NRF2—nuclear factor erythroid 2-related factor 2, PAX4/6—paired-homeobox genes, PDX1—pancreas/duodenum homeobox protein 1, PI3K—phosphoinositide 3-kinase, PP2A—protein phosphatase 2A, PKB—protein kinase B.

Possible Homo sapiens genes, matched automatically to the figure's text: PDX1, KEAP1, PAX4, PAX6
